# hsa-miR-23b-3p

Organism: Mus musculus
Source: miRTarBase
Content: experimentally tested microRNA to target interactions; genes are those of the organism named

Weak evidence from HITS-CLIP聽, PMID 24038734 (1):
- Vav3 (vav guanine nucleotide exchange factor 3)
